GPI17 (SGD:S000002842)
GO-CAM causal activity model. Organism: Saccharomyces cerevisiae S288C.

Annotated activities:
- GPI17 acts in attachment of GPI anchor to protein [mutant phenotype: PMID 11483512]
- GPI17 has no recorded molecular function [no data found: GO_REF:0000015]
Other statements:
- GPI17 (located in endoplasmic reticulum) [high throughput direct assay: PMID 26928762]
- GPI17 (located in membrane) [direct assay: PMID 15939668]
- GPI17 (located in nuclear inner membrane) [direct assay: PMID 27831485]
- GPI17 (part of GPI-anchor transamidase complex) [direct assay: PMID 15939668]